Ligand: Q8BQD1
Organism: Mus musculus

Receptors in cell-cell communication lists:
Fzd1 (Frizzled-1): listed by OmniPath ligrecextra; stimulation
Lrp5 (Low-density lipoprotein receptor-related protein 5): listed by OmniPath ligrecextra; PMID 32196115